# LRRTM1
Organism: Homo sapiens
Protein name: Leucine-rich repeat transmembrane neuronal protein 1

Ligands in cell-cell communication lists:
- NRXN1 (Neurexin-1): listed by CellChatDB v2, ConnectomeDB2025; NRXN signalling; cell-cell contact; inferred from the human pair; PMID 20519524, 20064387, 20064388
- NRXN2 (Neurexin-2): listed by CellChatDB v2; NRXN signalling; cell-cell contact; PMID 20519524, 20064387, 20064388
- NRXN3 (Neurexin-3): listed by CellChatDB v2; NRXN signalling; cell-cell contact; PMID 20519524, 20064387, 20064388